Organism: Escherichia coli K-12 MG1655
EC: 4.1.1.85
General function: Involved in catalytic activity
Specific function: Catalyzes the decarboxylation of 3-keto-L-gulonate-6-P into L-xylulose-5-P. May be involved in the utilization of 2,3- diketo-L-gulonate

## Reactions
2,3-Diketo-L-gulonate + Hydrogen ion => Carbon dioxide + Xylulose 5-phosphate
3-keto-L-gulonate 6-phosphate + Hydrogen ion + 3-Keto-L-gulonate 6-phosphate => L-xylulose -5-phosphate + Carbon dioxide + L-Xylulose 5-phosphate
3-keto-L-gulonate 6-phosphate + 3-Keto-L-gulonate 6-phosphate => L-xylulose -5-phosphate + L-Xylulose 5-phosphate

## Pathways
Ascorbate and aldarate metabolism (ec00053); Metabolic pathways (eco01100); Microbial metabolism in diverse environments (ec01120); Pentose and glucuronate interconversions (ec00040)

## Metabolites
2,3-Diketo-L-gulonate; 3-Dehydro-L-gulonate 6-phosphate; 3-Keto-L-gulonate 6-phosphate; Carbon dioxide; Hydrogen ion; L-Xylulose 5-phosphate; Xylulose 5-phosphate

## Gene Ontology
Function: carbon-carbon lyase activity; carboxy-lyase activity; catalytic activity; lyase activity; orotidine-5'-phosphate decarboxylase activity
Process: 'de novo' pyrimidine base biosynthetic process; cellular aromatic compound metabolic process; cellular metabolic process; metabolic process; nucleobase metabolic process; pyrimidine base biosynthetic process; pyrimidine base metabolic process

## References
PMID 9278503, PMID 16738553, PMID 9274005, PMID 8041620, PMID 11741871

Protein: 3-keto-L-gulonate-6-phosphate decarboxylase sgbH (sgbH, b3581, UniProt P37678); also called KGPDC, 3-dehydro-L-gulonate-6-phosphate decarboxylase